Subunit: GRIP1
Organism: Homo sapiens

Complexes listed under this subunit:
- GRIP1 x2 [PDB; PDB:2jil]
- GRASP1-GRIP1 complex: GRIPAP1, GRIP1 [CORUM; PMID 10896157]
- PICK1-GRIP1-GLUR2 complex: GRIA2, PICK1, GRIP1 [CORUM, Compleat; PMID 16055064]